ModelSEED biochemistry: compounds

(6S)-5,6,7,8-tetrahydrofolyl-(gamma-L-Glu)(n+1) (cpd43453): reaction: ATP + L-Glutamate + (6S)-5,6,7,8-tetrahydrofolyl-(gamma-L-Glu)(n) <=> ADP + Phosphate + H+ + (6S)-5,6,7,8-tetrahydrofolyl-(gamma-L-Glu)(n+1) (rxn48625)
(1->3)-alpha-D-glucosyl-[(1->6)-alpha-D-glucosyl](n) (cpd43454): reaction: Sucrose + Dextran <=> D-Fructose + (1->3)-alpha-D-glucosyl-[(1->6)-alpha-D-glucosyl](n) (rxn54205)
an 8-methylmenaquinone (cpd43455): reaction: 2 S-Adenosyl-L-methionine + Reduced flavodoxin + a menaquinone <=> S-Adenosyl-homocysteine + L-Methionine + 3 H+ + 5'-Deoxyadenosine + Oxidized flavodoxin + an 8-methylmenaquinone (rxn48826)
a 2-demethyl-8-methylmenaquinone (cpd43456): reaction: 2 S-Adenosyl-L-methionine + Reduced flavodoxin + a 2-demethylmenaquinone <=> S-Adenosyl-homocysteine + L-Methionine + 3 H+ + 5'-Deoxyadenosine + Oxidized flavodoxin + a 2-demethyl-8-methylmenaquinone (rxn54343)
[(1->3)-alpha-D-glucosyl](n-1) (cpd43457): reaction: Phosphate + [(1->3)-alpha-D-glucosyl](n) <=> beta-D-Glucose 1-phosphate + [(1->3)-alpha-D-glucosyl](n-1) (rxn48747)
4-O-([3-N-acetyl-beta-D-glucosaminyl-1-D-ribitylphospho](n)-di{[2R]-1-glycerylphospho})-N-acetyl-beta-D-mannosaminyl-(1->4)-N-acetyl-alpha-D-glucosaminyl di-trans,octa-cis-undecaprenyl diphosphate (cpd43458): reaction: UDP-N-acetylglucosamine + 4-O-[(D-ribitylphospho)(n)-di{(2R)-glycerylphospho}]-N-acetyl-beta-D-mannosaminyl-(1->4)-N-acetyl-alpha-D-glucosaminyl di-trans,octa-cis-undecaprenyl diphosphate <=> UDP + H+ + 4-O-([3-N-acetyl-beta-D-glucosaminyl-1-D-ribitylphospho](n)-di{[2R]-1-glycerylphospho})-N-acetyl-beta-D-mannosaminyl-(1->4)-N-acetyl-alpha-D-glucosaminyl di-trans,octa-cis-undecaprenyl diphosphate (rxn54579)
[(1->2)-beta-D-mannosyl](n+1) (cpd43461): reaction: GDP-mannose + [(1->2)-beta-D-mannosyl](n) <=> GDP + H+ + [(1->2)-beta-D-mannosyl](n+1) (rxn55095)
[(1->2)-beta-D-glucosyl](n-2) (cpd43462): reaction: H2O + [(1->2)-beta-D-glucosyl](n) <=> Sophorose + [(1->2)-beta-D-glucosyl](n-2) (rxn55248)
[(1->4)-alpha-D-galacturonosyl methyl ester](n-1) (cpd43463): reaction: [(1->4)-alpha-D-galacturonosyl methyl ester](n) <=> 4-deoxy-6-O-methyl-L-threo-hex-4-enopyranuronate + [(1->4)-alpha-D-galacturonosyl methyl ester](n-1) (rxn55256)
[(1''->2')-ADP-alpha-D-ribose](n) (cpd43464): reaction: H2O + [(1''->2')-ADP-alpha-D-ribose](n) <=> ADPribose + [(1''->2')-ADP-alpha-D-ribose](n-1) (rxn53283)
[(1''->2')-ADP-alpha-D-ribose](n-1) (cpd43465): reaction: H2O + [(1''->2')-ADP-alpha-D-ribose](n) <=> ADPribose + [(1''->2')-ADP-alpha-D-ribose](n-1) (rxn53283)
[(R)-3-hydroxyalkanoate](n) (cpd43467): reaction: a (3R)-3-hydroxyacyl-CoA + [(R)-3-hydroxyalkanoate](n) <=> CoA + [(R)-3-hydroxyalkanoate](n+1) (rxn56200)
[(R)-3-hydroxyalkanoate](n+1) (cpd43468): reaction: a (3R)-3-hydroxyacyl-CoA + [(R)-3-hydroxyalkanoate](n) <=> CoA + [(R)-3-hydroxyalkanoate](n+1) (rxn56200)
(glycyl)(n)-glycyl-L-glutamyl-[protein] (cpd43469): reaction: ATP + Glycine + (glycyl)(n)-glycyl-L-glutamyl-[protein] <=> ADP + Phosphate + H+ + (glycyl)(n+1)-glycyl-L-glutamyl-[protein] (rxn56258)
(glycyl)(n+1)-glycyl-L-glutamyl-[protein] (cpd43470): reaction: ATP + Glycine + (glycyl)(n)-glycyl-L-glutamyl-[protein] <=> ADP + Phosphate + H+ + (glycyl)(n+1)-glycyl-L-glutamyl-[protein] (rxn56258)
DNA(n)-Z (cpd43471): reaction: DNA(N) + dZTP <=> PPi + DNA(n)-Z (rxn56381)
RNA(n)-3'-adenine ribonucleotide (cpd43472): reaction: ATP + RNA(N) <=> PPi + RNA(n)-3'-adenine ribonucleotide (rxn48676)
RNA(n)-3'-uridine ribonucleotide (cpd43473): reaction: UTP + RNA(N) <=> PPi + RNA(n)-3'-uridine ribonucleotide (rxn48932)
3-O-{(1->[3)-alpha-D-Xyl-(1->3)-beta-D-GlcA-(1->](n)-4)-beta-D-Xyl-(1->4)-Rib-ol-P-Rib-ol-P-3-beta-D-GalNAc-(1->3)-beta-D-GlcNAc-(1->4)-O-6-P-alpha-D-Man}-L-Thr-[protein] (cpd43474): reaction: UDPglucuronate + 3-O-{(1->[3)-alpha-D-Xyl-(1->3)-beta-D-GlcA-(1->](n)-4)-beta-D-Xyl-(1->4)-Rib-ol-P-Rib-ol-P-3-beta-D-GalNAc-(1->3)-beta-D-GlcNAc-(1->4)-O-6-P-alpha-D-Man}-L-Thr-[protein] <=> UDP + H+ + 3-O-{beta-D-GlcA-(1->[3)-alpha-D-Xyl-(1->3)-beta-D-GlcA-(1->](n)-4)-beta-D-Xyl-(1->4)-Rib-ol-P-Rib-ol-P-3-beta-D-GalNAc-(1->3)-beta-D-GlcNAc-(1->4)-O-6-P-alpha-D-Man}-L-Thr-[protein] (rxn56426)
3-O-{(1->[3)-alpha-D-Xyl-(1->3)-beta-D-GlcA-(1->](n+1)-4)-beta-D-Xyl-(1->4)-Rib-ol-P-Rib-ol-P-3-beta-D-GalNAc-(1->3)-beta-D-GlcNAc-(1->4)-O-6-P-alpha-D-Man}-L-Thr-[protein] (cpd43475): reaction: UDP-xylose + 3-O-{beta-D-GlcA-(1->[3)-alpha-D-Xyl-(1->3)-beta-D-GlcA-(1->](n)-4)-beta-D-Xyl-(1->4)-Rib-ol-P-Rib-ol-P-3-beta-D-GalNAc-(1->3)-beta-D-GlcNAc-(1->4)-O-6-P-alpha-D-Man}-L-Thr-[protein] <=> UDP + H+ + 3-O-{(1->[3)-alpha-D-Xyl-(1->3)-beta-D-GlcA-(1->](n+1)-4)-beta-D-Xyl-(1->4)-Rib-ol-P-Rib-ol-P-3-beta-D-GalNAc-(1->3)-beta-D-GlcNAc-(1->4)-O-6-P-alpha-D-Man}-L-Thr-[protein] (rxn56516)
3-O-{O-3-S-beta-D-GlcA-(1->[3)-alpha-D-Xyl-(1->3)-beta-D-GlcA-(1->](n)-4)-beta-D-Xyl-(1->4)-Rib-ol-P-Rib-ol-P-3-beta-D-GalNAc-(1->3)-beta-D-GlcNAc-(1->4)-O-6-P-alpha-D-Man}-L-Thr-[protein] (cpd43477): reaction: 3-phosphoadenylylsulfate + 3-O-{beta-D-GlcA-(1->[3)-alpha-D-Xyl-(1->3)-beta-D-GlcA-(1->](n)-4)-beta-D-Xyl-(1->4)-Rib-ol-P-Rib-ol-P-3-beta-D-GalNAc-(1->3)-beta-D-GlcNAc-(1->4)-O-6-P-alpha-D-Man}-L-Thr-[protein] <=> Adenosine 3-5-bisphosphate + H+ + 3-O-{O-3-S-beta-D-GlcA-(1->[3)-alpha-D-Xyl-(1->3)-beta-D-GlcA-(1->](n)-4)-beta-D-Xyl-(1->4)-Rib-ol-P-Rib-ol-P-3-beta-D-GalNAc-(1->3)-beta-D-GlcNAc-(1->4)-O-6-P-alpha-D-Man}-L-Thr-[protein] (rxn56507)
a (Z)-omega-(methylsulfanyl)alkyl-thiohydroximate (cpd43478): reaction: UDP-glucose + a (Z)-omega-(methylsulfanyl)alkyl-thiohydroximate <=> UDP + an aliphatic (Z)-desulfo-glucosinolate (rxn53269)
dolichyl hexadecanoate (cpd43483): reaction: Palmitoyl-CoA + di-trans,poly-cis-dolichol <=> CoA + dolichyl hexadecanoate (rxn49085)
di-trans,cis-polyprenol (cpd43484): reaction: NADP + di-trans,poly-cis-dolichol <=> NADPH + H+ + di-trans,cis-polyprenol (rxn50274)
a 2-methoxy-6-(all-trans-polyprenyl)phenol (cpd43489): reaction: S-Adenosyl-L-methionine + a 3-(all-trans-polyprenyl)benzene-1,2-diol <=> S-Adenosyl-homocysteine + H+ + a 2-methoxy-6-(all-trans-polyprenyl)phenol (rxn50001)
[heparosan-N-sulfate](n) (cpd43492): reaction: [heparosan-N-sulfate](n) <=> [heparan-N-sulfate](n) (rxn49335)
[heparan-N-sulfate](n) (cpd43493): reaction: [heparosan-N-sulfate](n) <=> [heparan-N-sulfate](n) (rxn49335)
3-O-methylphospho-alpha-D-Man-(1->2)-alpha-D-Man-(1->2)-[alpha-D-Man-(1->3)-alpha-D-Man-(1->3)-alpha-D-Man-(1->2)-alpha-D-Man-(1->2)](n)-alpha-D-Man-(1->3)-alpha-D-Man-(1->3)-alpha-D-Man-(1->3)-alpha-D-GlcNAc-di-trans,octa-cis-undecaprenyl diphosphate (cpd43496): reaction: S-Adenosyl-L-methionine + 3-O-phospho-alpha-D-Man-(1->2)-alpha-D-Man-(1->2)-[alpha-D-Man-(1->3)-alpha-D-Man-(1->3)-alpha-D-Man-(1->2)-alpha-D-Man-(1->2)](n)-alpha-D-Man-(1->3)-alpha-D-Man-(1->3)-alpha-D-Man-(1->3)-alpha-D-GlcNAc-di-trans,octa-cis-undecaprenyl diphosphate <=> S-Adenosyl-homocysteine + 3-O-methylphospho-alpha-D-Man-(1->2)-alpha-D-Man-(1->2)-[alpha-D-Man-(1->3)-alpha-D-Man-(1->3)-alpha-D-Man-(1->2)-alpha-D-Man-(1->2)](n)-alpha-D-Man-(1->3)-alpha-D-Man-(1->3)-alpha-D-Man-(1->3)-alpha-D-GlcNAc-di-trans,octa-cis-undecaprenyl diphosphate (rxn50530)
[GlcNAc-(1->4)-Mur2Ac(oyl-L-Ala-gamma-D-Glu-L-Lys-D-Ala-D-Ala)](n)-di-trans,octa-cis-undecaprenyl diphosphate (cpd43503): reaction: Undecaprenyl-diphospho-N-acetylmuramoyl-(N-acetylglucosamine)-L-alanyl-gamma-D-glutamyl-L-lysyl-D-alanyl-D-alanine + [GlcNAc-(1->4)-Mur2Ac(oyl-L-Ala-gamma-D-Glu-L-Lys-D-Ala-D-Ala)](n)-di-trans,octa-cis-undecaprenyl diphosphate <=> H+ + Bactoprenyl diphosphate + [GlcNAc-(1->4)-Mur2Ac(oyl-L-Ala-gamma-D-Glu-L-Lys-D-Ala-D-Ala)](n+1)-di-trans-octa-cis-undecaprenyl diphosphate (rxn49566)
[GlcNAc-(1->4)-Mur2Ac(oyl-L-Ala-gamma-D-Glu-L-Lys-D-Ala-D-Ala)](n+1)-di-trans-octa-cis-undecaprenyl diphosphate (cpd43504): reaction: Undecaprenyl-diphospho-N-acetylmuramoyl-(N-acetylglucosamine)-L-alanyl-gamma-D-glutamyl-L-lysyl-D-alanyl-D-alanine + [GlcNAc-(1->4)-Mur2Ac(oyl-L-Ala-gamma-D-Glu-L-Lys-D-Ala-D-Ala)](n)-di-trans,octa-cis-undecaprenyl diphosphate <=> H+ + Bactoprenyl diphosphate + [GlcNAc-(1->4)-Mur2Ac(oyl-L-Ala-gamma-D-Glu-L-Lys-D-Ala-D-Ala)](n+1)-di-trans-octa-cis-undecaprenyl diphosphate (rxn49566)
an N-acetylalkane-alpha,omega-diamine (cpd43506): reaction: Acetyl-CoA + an alkane-alpha,omega-diamine <=> CoA + H+ + an N-acetylalkane-alpha,omega-diamine (rxn48664)
[N-(6-aminohexanoyl)](n) (cpd43507): reaction: H2O + [N-(6-aminohexanoyl)](n) <=> Epsilcapramine + [N-(6-aminohexanoyl)](n-1) (rxn49197)
3-sulfo-alpha-D-glucosaminyl-[heparan sulfate](n) (cpd43510): reaction: 3-phosphoadenylylsulfate + alpha-D-glucosaminyl-[heparan sulfate](n) <=> Adenosine 3-5-bisphosphate + H+ + 3-sulfo-alpha-D-glucosaminyl-[heparan sulfate](n) (rxn48989)
a methylated tertiary amine (cpd43512): formula CH3NR3, charge 1; SMILES *[N+](*)(*)C; MetaCyc A-METHYLATED-AMINE; ChEBI 137983; reaction: S-Adenosyl-L-methionine + All-Amines <=> S-Adenosyl-homocysteine + a methylated tertiary amine (rxn19153)
(Z)-alkanethial oxide (cpd43513): formula C2H4ORS, charge 1; SMILES *C/C=[S+]\O; synonyms (Z)-(alkylidenesulfaniumyl)oxidanide; (Z)-alkylidene-lambda4-sulfanone; MetaCyc Z-alkanethial-S-oxide; reaction: H+ + (E)-alk-1-en-1-SO-peroxol <=> (Z)-alkanethial oxide (rxn59764)
a tricothecene (cpd43514): formula C15H17O2R5, charge 0; SMILES *CC12C(*)C(*)C(C)=C[C@H]1O[C@@H]1[C@H](*)[C@@H](*)[C@@]2(C)C12CO2; MetaCyc Tricothecenes
a zealexin (cpd43515): MetaCyc Zealexins
a modified nucleobase within RNA (cpd43516): MetaCyc Modified-Nucleobases-in-RNA
a nucleobase analogue (cpd43517): MetaCyc Nucleobase-analogues
an auxin-conjugate (cpd43518): MetaCyc Auxin-conjugates
a brassinosteroid glycoside (cpd43519): MetaCyc Brassinosteroid-glycosides
a modified nucleobase within DNA (cpd43520): MetaCyc Modified-Nucleobases-in-DNA
a brassinosteroid sulfate (cpd43521): MetaCyc Brassinosteroid-sulfates
a [4Fe-4S]+3 iron-sulfur cluster (cpd43522): formula Fe4S4, charge 3, mass 351.628; SMILES [SH]12[Fe]3[SH]4[Fe+]1[SH]1[Fe+]2[SH]3[Fe+]41; InChIKey MGVNICLAQFAOBM-UHFFFAOYSA-N; synonyms [4Fe-4S]3+; tetra-mu3-sulfido-tetrairon(3+); MetaCyc 4Fe-4S+3
a succinylated cyclic beta-1,2-glucan (cpd43523): formula C116H186O96, charge -2, mass 3116.688; SMILES O=C([O-])CCC(=O)OC[C@H]1O[C@H]2O[C@H]3[C@H](O[C@H]4[C@H](O[C@H]5[C@H](O[C@H]6[C@H](O[C@H]7[C@H](O[C@H]8[C@H](O[C@H]9[C@H](O[C@H]%10[C@H](O[C@H]%11[C@H](O[C@H]%12[C@H](O[C@H]%13[C@H](O[C@H]%14[C@H](O[C@H]%15[C@H](O[C@H]%16[C@H](O[C@H]%17[C@H](O[C@H]%18[C@H](O[C@H]%19[C@H](O[C@@H]2[C@@H](O)[C@@H]1O)O[C@H](CO)[C@@H](O)[C@@H]%19O)O[C@H](CO)[C@@H](O)[C@@H]%18O)O[C@H](CO)[C@@H](O)[C@@H]%17O)O[C@H](CO)[C@@H](O)[C@@H]%16O)O[C@H](CO)[C@@H](O)[C@@H]%15O)O[C@H](CO)[C@@H](O)[C@@H]%14O)O[C@H](CO)[C@@H](O)[C@@H]%13O)O[C@H](COC(=O)CCC(=O)[O-])[C@@H](O)[C@@H]%12O)O[C@H](CO)[C@@H](O)[C@@H]%11O)O[C@H](CO)[C@@H](O)[C@@H]%10O)O[C@H](CO)[C@@H](O)[C@@H]9O)O[C@H](CO)[C@@H](O)[C@@H]8O)O[C@H](CO)[C@@H](O)[C@@H]7O)O[C@H](CO)[C@@H](O)[C@@H]6O)O[C@H](CO)[C@@H](O)[C@@H]5O)O[C@H](CO)[C@@H](O)[C@@H]4O)O[C@H](CO)[C@@H](O)[C@@H]3O; InChIKey UFDDGLSEXYUXOR-FEDVYDQVSA-L; MetaCyc a-succinylated-cyclic-beta-12-glucan
a pyrimidine 5'-deoxyribonucleoside (cpd43524): formula C5H9O3R, charge 0; SMILES *[C@@H]1O[C@H](C)[C@@H](O)[C@H]1O; MetaCyc Pyrimidine-5-Deoxyribonucleosides
a macrotetrolide (cpd43525): MetaCyc Macrotetrolides
a megalomicin (cpd43527): synonyms a megalomycin; MetaCyc Megalomicins
a ketoaldehyde (cpd43528): MetaCyc Ketals
candicidin (cpd43529): MetaCyc Candicidins
3-hydroxybutanal (cpd43530): formula C4H8O2, charge 0, mass 88.106; SMILES CC(O)CC=O; InChIKey HSJKGGMUJITCBW-UHFFFAOYSA-N; synonyms 3-hydroxybutyraldehyde; aldol; MetaCyc CPD-22282
a myo-inositol trisphosphate (cpd43531): MetaCyc Myo-inositol-trisphosphates
a myo-inositol bisphosphate (cpd43532): MetaCyc Myo-inositol-bisphosphates
a myo-inositol pentakisphosphate (cpd43533): synonyms myo-inositol pentakisphosphate (mixed isomers); MetaCyc Myo-inositol-penta-kis-phosphates